Biotin metabolism in Homo sapiens
Subsystem of Recon3D flux-consistent model, a genome-scale metabolic model of Homo sapiens, version 3.01. It holds 12 reactions and 2 genes.

reaction | equation | compartment | EC | gene rule | PMID
BTND1n: Biotinidase (Biotin), Nuclear | Biocytin + H2O => L-Lysine + Biotin | nucleus | 3.5.1.12 | BTD | 16011464, 5867120, 7758201, 8593541
BTNDe: Biotinidase (Biotin), Extracellular | H2O + Biocytin => L-Lysine + Biotin | extracellular space | 3.5.1.12 | BTD | 12459313, 7509806, 8001986
APOCF: Apocarboxylase Formation | Apocarboxlase (No Lys Residue) + L-Lysine => H2O + H+ + Apoc-Lysine | cytosol | 2.6.19.4 | - | 10191093
BTNPL: Holocarboxylase Synthestase (Biotin Protein Ligase) | Apoc-Lysine + Biotinyl-5-Adenosine-5'-Monophosphate => H+ + AMP + Holocarboxylase (Biotin Covalent Bound To Lys Residue Of Apoc) | cytosol | 3.5.1.12 | HLCS | -
APOC_LYS_BTNP: Proteolysis of ApoC-Lys-Biotin | H2O + Holocarboxylase (Biotin Covalent Bound To Lys Residue Of Apoc) => Apocarboxlase (No Lys Residue) + Biocytin | cytosol | - | - | -
BTND1: Biotinidase (Biotin) | H2O + Biocytin => L-Lysine + Biotin | cytosol | 3.5.1.12 | BTD | 12459313, 15059618
BACCL: Biotin-[Acetyl Coenzyme A-Carboxylase] Ligase | H+ + ATP + Biotin => Diphosphate + Biotinyl-5-Adenosine-5'-Monophosphate | cytosol | 6.3.4.15 | HLCS | 12459313, 7842009
APOCFm: Apocarboxylase Formation, Mitochondrial | Apocarboxlase (No Lys Residue) + L-Lysine => H2O + H+ + Apoc-Lysine | mitochondrion | - | - | -
BTNPLm: Holocarboxylase Synthestase (Biotin Protein Ligase), Mitochondrial | Apoc-Lysine + Biotinyl-5-Adenosine-5'-Monophosphate => H+ + AMP + Holocarboxylase (Biotin Covalent Bound To Lys Residue Of Apoc) | mitochondrion | 3.5.1.12 | HLCS | -
APOC_LYS_BTNPm: Proteolysis of ApoC-Lys-Biotin, Mitochondrial | H2O + Holocarboxylase (Biotin Covalent Bound To Lys Residue Of Apoc) => Apocarboxlase (No Lys Residue) + Biocytin | mitochondrion | - | - | -
BTNDm: Biotinidase (Biotin), Mitochondrial | H2O + Biocytin => L-Lysine + Biotin | mitochondrion | 3.5.1.12 | BTD | 12459313, 15059618
BACCLm: Biotin-[Acetyl Coenzyme A-Carboxylase] Ligase, Mitochondrial | H+ + ATP + Biotin => Diphosphate + Biotinyl-5-Adenosine-5'-Monophosphate | mitochondrion | 6.3.4.15 | HLCS | 12459313, 7842009

Genes: HLCS, BTD